Safety and Feasibility of Video-Assisted Thoracoscopic Day Surgery and Inpatient Surgery in Patients With Non-small Cell Lung Cancer: A Single-Center Retrospective Cohort Study
Safety and Feasibility of Video-Assisted Thoracoscopic Day Surgery and Inpatient Surgery in Patients With Non-small Cell Lung Cancer: A Single-Center Retrospective Cohort Study. Yingxian Dong, et al. Front Surg. 2021;8:779889. PMC8635799, F6

Clinical pathway management of video-assisted thoracoscopic day surgery (VATDS).
